Pathway: fatty acid biosynthesis
Organism: Burkholderia pseudomallei (strain 668)

Class: Lipid metabolism

Member: Acyl carrier protein, gene acpP (BURPS668_2789), UniProt A3NBT9
  Location: Cytoplasm
  Function: Carrier of the growing fatty acid chain in fatty acid biosynthesis.
  Evidence for the pathway: by sequence model
Member: Beta-ketoacyl-[acyl-carrier-protein] synthase III, gene fabH (BURPS668_2792), UniProt A3NBU2, EC 2.3.1.180
  malonyl-[ACP] + acetyl-CoA + H(+) = 3-oxobutanoyl-[ACP] + CO2 + CoA [RHEA:12080]
  Location: Cytoplasm
  Evidence for the pathway: by sequence model
Member: Enoyl-[acyl-carrier-protein] reductase [NADH], gene fabV (BURPS668_1626), UniProt A3N8J6, EC 1.3.1.9
  a 2,3-saturated acyl-[ACP] + NAD(+) = a (2E)-enoyl-[ACP] + NADH + H(+) [RHEA:10240]
  Function: Involved in the final reduction of the elongation cycle of fatty acid synthesis (FAS II). Catalyzes the reduction of a carbon-carbon double bond in an enoyl moiety that is covalently linked to an acyl carrier protein (ACP).
  Evidence for the pathway: by sequence model
